LyoI, Cytochrome P450 (MITE MITE0000442; uniprot UPI000748C2AE)

Cofactors: Heme, Fe
LyoI performs hydro-2,2′-bifuran oxidation in the polyether ionophore Lysocellin

Reaction 1: hydroxylation, oxidation. The hydro-2,2′-bifuran region of pre-lysocellin is oxidized by LyoI to form a hydro-2,2′-bifuran-2-ol (hemiketal) moiety, resulting in the final lysocellin product.
  CC[C@@H](C(=O)[C@@H](C)[C@@H](O)[C@H](C)[C@H]1O[C@@](O)(CC(=O)O)[C@H](C)C[C@@H]1C)[C@H]1O[C@](C)(C2O[C@@](CC)([C@@H](O)CC)C[C@H]2C)C[C@@H]1C => CC[C@@H](C(=O)[C@@H](C)[C@@H](O)[C@H](C)[C@H]1O[C@@](O)(CC(=O)O)[C@H](C)C[C@@H]1C)[C@H]1O[C@](C)([C@]2(O)O[C@@](CC)([C@@H](O)CC)C[C@H]2C)C[C@@H]1C
  reaction SMARTS: [#6:1]-[#6:2]/[#6@@:3](-[#6:23](-[#6@:25](-[#6@@:27](\[#8:43])-[#6@@:28](-[#6@:30]1\[#8:35]-[#6@@:34](/[#8:40])(-[#6:36]-[#6:37](-[#8:39])=[#8:38])-[#6@:33](/[#6:41])-[#6:32]-[#6@@:31]-1/[#6:42])\[#6:29])/[#6:26])=[#8:24])-[#6@:4]1\[#8:8]-[#6@@:7](-[#6:10]2-[#8:14]-[#6@:13](-[#6@@:17](/[#8:20])-[#6:18]-[#6:19])(/[#6:15]-[#6:16])-[#6:12]-[#6@:11]-2\[#6:21])(\[#6:9])-[#6:6]-[#6@@:5]-1/[#6:22]>>[#6:1]-[#6:2]/[#6@@:3](-[#6:23](-[#6@:25](-[#6@@:27](\[#8:43])-[#6@@:28](-[#6@:30]1\[#8:35]-[#6@@:34](/[#8:40])(-[#6:36]-[#6:37](-[#8:39])=[#8:38])-[#6@:33](/[#6:41])-[#6:32]-[#6@@:31]-1/[#6:42])\[#6:29])/[#6:26])=[#8:24])-[#6@:4]1\[#8:8]-[#6@@:7](-[#6@:10]2(\[#8])-[#8:14]-[#6@:13](-[#6@@:17](/[#8:20])-[#6:18]-[#6:19])(/[#6:15]-[#6:16])-[#6:12]-[#6@:11]-2\[#6:21])(\[#6:9])-[#6:6]-[#6@@:5]-1/[#6:22]
  evidence: Heterologous expression, In vitro assay, Knock-out studies, Site-directed mutagenesis; doi:10.1002/anie.202507847

References: doi:10.1002/anie.202507847